Text mining of the figure suggests these Homo sapiens genes: FADD, BID, BAX, HTRA2, ENDOG

Caption: Schematic representation of the extrinsic and intrinsic apoptotic pathway. In the extrinsic pathway, ligation of receptor to death receptor causes DISC formation leading to caspase-8 activation. In type I cells caspase-8 directly cleaves caspase-3, which starts the death cascade. In type II cells an additional amplification loop is required, which involves tBid-mediated cytochrome c release from mitochondria followed by apoptosome formation. In the intrinsic pathway, stress signals from a variety of insults are sensed by BH3-only pro-apoptotic proteins and communicated to multidomain pro-apoptotic and anti-apoptotic BCL-2 proteins. The functional interplay of the proteins ultimately results in the activation of BAX and BAK at target organelles such as mitochondria and ER, which participate in apoptosis by releasing apoptogenic factors. Cytosolic cytochrome c triggers the formation of apoptosome, followed by activation of caspases-9 and -3. Function of caspase can be modulated on several levels. Activation of caspases at the DISC is inhibited by c-FLIP proteins; activation of effector caspases is inhibited by IAPs (see text for details). Smac/DIABLO and HtrA2/Omi neutralize the inhibition of caspases by IAPs. Smac/DIABLO, HtrA2/Omi, AIF and endo G may also initiate a caspase-independent cell death pathway. Abbreviations: FADD, Fas-associated death domain; DISC, death-inducing signalling complex; BAK, BCL-2 antagonist/killer; BAX, BCL-2-associated X protein; BCL-2, B-cell lymphoma 2 protein; IAPs; inhibitor of apoptosis proteins; Apaf-1; apoptosis protease activating factor1 and AIF, apoptosis-inducing factor.
Paper: The mitochondrial death pathway: a promising therapeutic target in diseases. Sanjeev Gupta, et al. J Cell Mol Med. 2009 Jun;13(6):1004-1033. PMC4496101, Figure 1
Pathway figure: The extrinsic and intrinsic apoptotic pathway
